Complex: DBF4-dependent CDC7 kinase complex
Organism: Homo sapiens
Complex Portal accession: CPX-11548
Assembly: Heterodimer

Serine/threonine-protein kinase essential for the initiation of DNA replication. Associates with replication origins where it phosphorylates components of the prereplicative complex including the MCM helicase (CPX-2940). Phosphorylates the RAD9 component of the checkpoint clamp complex component (CPX-1829) in response to replication-induced DNA damage.

Properties: CDC7 displays a bilobal architecture with an active site located in a deep cleft between its N- and C-terminal lobes DBF4A has two discrete CDC7 binding modules which pack against the kinase C and N lobes forming an extensive protein-protein interface which stabilizes the kinase subunit in the active conformation.

Gene Ontology: protein serine/threonine kinase activity (GO:0004674); mitotic intra-S DNA damage checkpoint signaling (GO:0031573); ATP binding (GO:0005524); nucleus (GO:0005634); Dbf4-dependent protein kinase complex (GO:0031431); mitotic DNA replication checkpoint signaling (GO:0033314)

Components:
CDC7 (Cell division cycle 7-related protein kinase, UniProt O00311), 1 copy
DBF4 (Protein DBF4 homolog A, UniProt Q9UBU7), 1 copy

EC: 2.7.11.1
Rhea reactions: RHEA:17989, RHEA:46608
Reactome: R-HSA-68388
PDB structures: 4F9A, 6YA8, 4F9B, 4F9C
hu.MAP: huMAP3_02170.1
Evidence: physical interaction evidence used in manual assertion (ECO:0000353); wwpdb:4F99
References: PMID 32521228, PMID 16899510, PMID 38865090, PMID 23064647